Pathway figure: Transmodulation of HER2 and EGFR by Substance P in Breast Cancer Cells Requires c-Src and Metalloproteinase Activation
Paper: The Transmodulation of HER2 and EGFR by Substance P in Breast Cancer Cells Requires c-Src and Metalloproteinase Activation. Susana Garcia-Recio, et al. PLoS One. 2015;10(6):e0129661. PMC4482606, Fig 6

Caption: NK-1R induces signal transduction through the activation of G proteins. Heterotrimeric G proteins consist of three different subunits: the Gα subunit that binds GDP/GTP, and the Gβ and Gγ subunits that form the Gβγ complex. The binding of an agonist (in this case Substance P) to NK-1R induces the activation of G proteins which in turn induce their own signaling cascade, such as the activation of the MAPK pathway or the phosphorylation of c-Src. The activation of the MAPK pathway in turn contributes to raising MMP secretion, which increases the cleavage of membrane-anchored ligands that in turn will bind the EGFR receptor. On the other hand, c-Src directly phosphorylates the cytoplasmic tails of both EGFR and HER2, allowing the binding of scaffold proteins that will further activate signal transduction. Based on our results, we propose that this direct phosphorylation of the cytoplasmic tails of EGFR and HER2 by c-Src may overcome the effects of tyrosine kinase inhibitors or antibodies or molecules against extracellular domains [], since c-Src may act independently of EGFR and HER2 tyrosine kinase activity. This figure has been made using Servier Medical Art collection (http://creativecommons.org/licenses/by/3.0).
